L-rhamnose metabolism in Mannheimia succiniciproducens (strain KCTC 0769BP / MBEL55E)

Class: Carbohydrate metabolism

Member: L-rhamnose mutarotase, gene rhaM (MS2324), UniProt Q65Q29, EC 5.1.3.32
  alpha-L-rhamnose = beta-L-rhamnose [RHEA:25584]
  Location: Cytoplasm
  Evidence for the pathway: by sequence model
